One subsystem of OptFlux repository model iFap484, a genome-scale metabolic model of Faecalibacterium prausnitzii: 2 reactions and 4 genes.

reaction | equation | compartment | EC | gene rule | PMID
Lactose transport via PEP:Pyr PTS | ATP_C10H16N5O13P3 [cytosol] + H2O_H2O [cytosol] + Lactose_C12H22O11 [extraorganism] -> ADP_C10H15N5O10P2 [cytosol] + H+ [cytosol] + Phosphate_H3O4P [cytosol] + Lactose_C12H22O11 [cytosol] | several | - | FAEPRAA2165_03093 | -
b-galactosidase | H2O_H2O + Lactose_C12H22O11 -> D-Glucose_C6H12O6 + D-Galactose_C6H12O6 | cytosol | 3.2.1.108, 3.2.1.23 | FAEPRAA2165_00636 and FAEPRAA2165_00804 and FAEPRAA2165_02254 | -

Genes: FAEPRAA2165_03093, FAEPRAA2165_00636, FAEPRAA2165_00804, FAEPRAA2165_02254

Subsystem: Lactose